MNXR161392: Phospholipid: diacylglycerol acyltransferase (16:1(9Z)/16:1(9Z)/18:2(9Z,12Z))

Reaction: 1-18:2(9Z,12Z)-2-lysophosphatidylcholine + Triacylglycerol (16:1(9Z)/16:1(9Z)/18:2(9Z,12Z)) = Phosphatidylcholine(18:2(9Z,12Z)/18:2(9Z,12Z)) + 1,2-Diacyl-sn-glycerol (dihexadec-9-enoyl, n-C16:1)
Not balanced or not checked.
Compounds:
- 1-18:2(9Z,12Z)-2-lysophosphatidylcholine (MNXM1091653; biggM:1agpc182)
- Triacylglycerol (16:1(9Z)/16:1(9Z)/18:2(9Z,12Z)) (MNXM1094197; biggM:tag1619Z1619Z182n6)
- Phosphatidylcholine(18:2(9Z,12Z)/18:2(9Z,12Z)) (MNXM1093777; biggM:pc182_9_12)
- 1,2-Diacyl-sn-glycerol (dihexadec-9-enoyl, n-C16:1) (MNXM3774; biggM:12dgr161), C35H64O5, charge 0, SMILES CCCCCCC=CCCCCCCCC(=O)OCC(CO)OC(=O)CCCCCCCC=CCCCCCC

The same reaction in each source database:
- BiGG PLDAGAT_HDE_HDE_LNA_PC_5_c (Phospholipid: diacylglycerol acyltransferase (16:1(9Z)/16:1(9Z)/18:2(9Z,12Z))): 1-18:2(9Z,12Z)-2-lysophosphatidylcholine + Triacylglycerol (16:1(9Z)/16:1(9Z)/18:2(9Z,12Z)) = 1,2-Diacyl-sn-glycerol (dihexadec-9-enoyl, n-C16:1) + Phosphatidylcholine(18:2(9Z,12Z)/18:2(9Z,12Z))
